Pathway figure: Hepatocellular carcinoma (HCC): Epidemiology, etiology and molecular classification
Paper: Hepatocellular carcinoma (HCC): Epidemiology, etiology and molecular classification. Saranya Chidambaranathan-Reghupaty, et al. Adv Cancer Res. ;149:1-61. PMC8796122, F2
Candidate Homo sapiens genes, from OCR of the figure and alias matching: SRC, MYH9, APC, CTNNB1, RELA, REL, GRB2

Caption: An overview of multiple signaling pathways deregulated by HBV and their potential mechanisms. Dotted lines indicate an unknown mechanism. Binding of Wnt3 to Frizzled-7 receptor activates Wnt/β-catenin signaling through β-catenin accumulation and enhanced TCF-mediated transcription (). HBV infection increases phosphorylation of c-Src kinase, causing an increase in HBV transcription and replication and disassembly of adherens junctions. The disassembly of adherens junctions, made of E-Cadherin bound to β-catenin, results in increased levels of intracellular E-Cadherin and β-catenin leading to EMT and increased TCF/LEF dependent β-catenin signaling (). Association of β-catenin with the scaffolding protein APC is required for its degradation by the APC/Axin/GSK3β complex. HBx protein competitively binds to APC, preventing its association with β-catenin, leading to increased β-catenin stabilization (). Increased stabilization of β-catenin leads to an increase in levels of its downstream effectors like c-MYC and a decrease in E-cadherin expression (Not shown in illustration). HBx also transcriptionally regulates MYH9 through β-catenin signaling and interacts with Non-muscle myosin heavy chain IIA (MYH9) to facilitate ubiquitin mediated GSK3β degradation, thus stabilizing β-catenin (). HBx also enhances MAPK/ERK pathway by activating Ras-GTP complex formation (). The transcription factor AP1 is activated through this pathway (). HBx induces phosphorylation and degradation of the NF-κB inhibitor, IκBα and a decrease in levels of the p52 precursor, p105 (). The precore protein p22 also activates Wnt signaling potentially both in the nucleus and the cytoplasm (). Created with Biorender.com.
